1-(3,4-Dihydroxyphenyl)-1-decene-3,5-dione (cpd17842) in ModelSEED biochemistry

formula C16H20O4, charge 0; SMILES CCCCC/C(O)=C/C(=O)/C=C/c1ccc(O)c(O)c1; InChIKey VORIGGILTDYIOW-ANFDWSRQSA-N

KEGG C17745

Formed in:
- 1-(4-Hydroxyphenyl)-1-decene-3,5-dione => 1-(3,4-Dihydroxyphenyl)-1-decene-3,5-dione (rxn15797)
Consumed in:
- S-Adenosyl-L-methionine + 1-(3,4-Dihydroxyphenyl)-1-decene-3,5-dione <=> S-Adenosyl-homocysteine + H+ + 1-Dehydro-[6]-gingerdione (rxn14387, EC 2.1.1.-)
- 4 H+ + 1-(3,4-Dihydroxyphenyl)-1-decene-3,5-dione <=> 1-(3,4-Dihydroxyphenyl)-5-hydroxy-3-decanone (rxn15795)